Relations of Homo sapiens STAC in Comparative Toxicogenomics Database, through Pathway Commons
Gene-to-gene relations here were derived automatically, often by joining two papers through a shared chemical. They need not mean that one gene acts on the other.

STAC is affected by 2-methylcholine [PMID 21179406]; Aflatoxin B2 alpha [PMID 30157460]; CGP 52608 [PMID 28238834]; Nicotine [PMID 23825647]; aflatoxin B1 [PMID 27153756, 30157460]; benzo[a]pyrene [PMID 22228805, 27901495, 30157460, 32234424]; bisphenol A [PMID 31601247]; butanal [PMID 26079696]; calcitriol [PMID 26485663]; carbamazepine [PMID 25979313]; cisplatin [PMID 27392435]; cyclosporin A [PMID 20106945]; melphalan [PMID 22363485]; nickel sulfate [PMID 22714537]; paracetamol [PMID 29067470]; perfluorononanoic acid [PMID 32588087]; sodium arsenite [PMID 29301061]; temozolomide [PMID 31758290]; trichostatin A [PMID 27188386]; valproic acid [PMID 25979313, 29154799]; vorinostat [PMID 27188386].
STAC is in a complex with RORA.